SAH_riboswitch regulon
Polaromonas sp. JS666, RegPrecise 3

Biological process: Methionine metabolism
Effector: S-adenosylhomocysteine
Regulator family: RF01057
Regulog: SAH_riboswitch - Comamonadaceae
Regulator type: RNA regulatory element
Size: 4 genes in 2 operons
Method: comparative genomics reconstruction; positions are relative to the first gene's start codon

Regulated operons:
- ahcY-COG1189-metF. Element: GCTTCCTGAGGAGCG... at -173 (score 52.7). Genes: ahcY (Bpro_4132): Adenosylhomocysteinase (EC 3.3.1.1); COG1189 (Bpro_4131): S-adenosyl-L-methionine-dependent ribosomal RNA methyltransferase; metF (Bpro_4130): 5,10-methylenetetrahydrofolate reductase (EC 1.5.1.20).
- metH. Element: AACCCAAGGAGCGTT... at -110 (score 48.5). Genes: metH (Bpro_0174): 5-methyltetrahydrofolate--homocysteine methyltransferase (EC 2.1.1.13).
